MNXR122354: RXN-8521.c

Reaction: neoabietadiene-diol (MNXM12440) = neoabietadienal (MNXM165010) + H2O (WATER)
Mass and charge balanced.
Compounds:
- neoabietadiene-diol (MNXM12440; metacycM:CPD-8710), C20H32O2, charge 0, SMILES CC(C)=C1C=C2CCC3[C@](C)(C(O)O)CCC[C@]3(C)[C@H]2CC1
- neoabietadienal (MNXM165010; metacycM:CPD-8711), C20H30O, charge 0, SMILES CC(C)=C1C=C2CCC3[C@](C)(CCC[C@@]3(C)C=O)[C@H]2CC1
- H2O (WATER; mnx:WATER), H2O, charge 0, SMILES [H]O[H]

The same reaction in each source database:
- MetaCyc RXN-8521: neoabietadiene-diol => neoabietadienal + H2O
- ModelSEED rxn24978 (RXN-8521.c): neoabietadiene-diol = H2O + neoabietadienal
